Tetrahydrofolate interconversion in Methanocella arvoryzae (strain DSM 22066 / NBRC 105507 / MRE50)

Class: One-carbon metabolism

Member: Serine hydroxymethyltransferase, gene glyA (UNCMA_12910), UniProt Q0W3U6, EC 2.1.2.1
  (6R)-5,10-methylene-5,6,7,8-tetrahydrofolate + glycine + H2O = (6S)-5,6,7,8-tetrahydrofolate + L-serine [RHEA:15481]
  Cofactors: pyridoxal 5'-phosphate
  Location: Cytoplasm
  Function: Catalyzes the reversible interconversion of serine and glycine with tetrahydrofolate (THF) serving as the one-carbon carrier. Also exhibits THF-independent aldolase activity toward beta-hydroxyamino acids, producing glycine and aldehydes, via a retro-aldol mechanism.
  Evidence for the pathway: by sequence model
